MNXR136379: mycolic acid synthase (C50)

Reaction: 12 CO2 (MNXM13) + 24 NADP(+) (MNXM5) + Alpha meroacid ACP (MNXM7052) + 11 ACP (MNXM740696) + 13 H2O (WATER) = hexacosanoate (MNXM1833) + 12 Malonyl-acyl-carrierprotein- (MNXM731940) + 24 NADPH (MNXM738702)
Not balanced or not checked.

The same reaction in each source database:
- ModelSEED rxn10656 (mycolic acid synthase (C50); MYCSacp50): 24 NADPH + 20 H+ + 12 Malonyl-acyl-carrierprotein- + hexacosanoate = 13 H2O + 24 NADP + 12 CO2 + 11 ACP + alpha meroacid ACP
